Curated chemical-gene interactions, Comparative Toxicogenomics Database
Organism: Gallus gallus

The compound results in increased expression of mRNA:
- CASP3, CASP9, CYCS (PMID 29331652)

The compound results in increased activity of protein:
- CASP3, CASP9 (PMID 29331652)

The compound results in decreased expression of mRNA:
- BCL2 (PMID 29331652)

Effects on cell and tissue processes:
- the compound results in increased apoptotic process, in Myocardium, Cells, Cultured (PMID 29331652)
- the compound results in increased apoptotic process, in Embryo, Nonmammalian, Myocytes, Cardiac, Cells, Cultured (PMID 29331652)
- the compound results in decreased cell growth, in Embryo, Nonmammalian, Myocytes, Cardiac, Cells, Cultured (PMID 29331652)
- the compound results in increased creatine kinase activity, in Embryo, Nonmammalian, Myocytes, Cardiac, Cells, Cultured (PMID 29331652)
- the compound results in decreased mitochondrion organization, in Embryo, Nonmammalian, Myocytes, Cardiac, Cells, Cultured (PMID 29331652)
- the compound affects protein transport, in Myocardium, Cells, Cultured (PMID 29331652)
- the compound affects regulation of mitochondrial membrane potential, in Embryo, Nonmammalian, Myocytes, Cardiac, Cells, Cultured (PMID 29331652)

Compound: salinomycin (MeSH C010327)
